Possible Homo sapiens genes, matched automatically to the figure's text: MTOR, HIF1A, MYC, CTLA4, CD80

Caption: Metabolic reprogramming drives: (A) T-cell fate and function and (B) antitumor-immune response. (A) Upon activation through T-cell receptor (TCR) and costimulatory signals, T cells engage in growth, and differentiation into different cytotoxic, regulatory T cells (Treg), helper T (Th), and memory T (Tm) subsets cells. Metabolic reprogramming has been shown to intimately support T-cell activation and differentiation. While naïve T cells rely on oxidative phosphorylation (OXPHOS) to maintain energy demand; activated T cells engage increased aerobic glycolysis and glutaminolysis consuming massive amount of glucose and glutamine, enabling to generate effector cytokines, including interferon-γ (IFN-γ) and IL-2. In contrast to cytotoxic and effector Th cells, the metabolic profile of Treg and Tm cells rely on OXPHOS and fatty acid oxidation (FAO) to support their survival and differentiation. The central energy-monitoring system underlying this metabolic remodeling is the phosphoinositide 3-kinase/protein kinase B/mammalian target of rapamycin (PI3K/AKT/mTOR) pathway that boosts glycolytic activity in T cells via activation of transcription factors hypoxia-inducible factor-1α (HIF-1α) and Myc pathways. (B) Tumor-specific T cells are often rendered dysfunctional due to an immunosuppressive microenvironment. Infiltrating T cells are reprogrammed by the tumor favoring its survival and immune escape. Cancer cells induce several metabolic changes in the microenvironment. Tumor-mediated decreased extracellular nutrients levels cause impaired glycolysis capacity and IFN-γ production in T cells. Cancer cells also generate a hypoxic microenvironment. Hypoxia stabilizes HIF-1α and enhance glycolysis in tumor cells, a phenomenon recognized as “the Warburg effect.” HIF-1α also enhances constitutive expression of programmed death ligand-1 (PD-L1) leading to activation of Akt/mTOR pathway. Activating immune checkpoints and PD-L1 signaling through binding to its receptor programmed death-1 (PD-1) leads to dampening of the Akt-mTOR pathway and reduced T-cell glycolysis. Collectively, tumor environment affects metabolic fitness of infiltrating immune cells and drives impairment of antitumor effector function and increased tumor progression.
Paper: Impact of Metabolism on T-Cell Differentiation and Function and Cross Talk with Tumor Microenvironment. Soumaya Kouidhi, et al. Front Immunol. 2017;8:270. PMC5346542, F1
Pathway figure: Metabolic reprogramming drives: (A) T-cell fate and function and (B) antitumor-immune response
